Organism: Francisella tularensis subsp. mediasiatica (strain FSC147)

Sub-pathway: dimethylallyl diphosphate from (2E)-4-hydroxy-3-methylbutenyl diphosphate
Step 1 of 1: 4-hydroxy-3-methylbut-2-enyl diphosphate reductase, gene ispH (FTM_0425), UniProt B2SES8, EC 1.17.7.4
  isopentenyl diphosphate + 2 oxidized [2Fe-2S]-[ferredoxin] + H2O = (2E)-4-hydroxy-3-methylbut-2-enyl diphosphate + 2 reduced [2Fe-2S]-[ferredoxin] + 2 H(+) [RHEA:24488]
  dimethylallyl diphosphate + 2 oxidized [2Fe-2S]-[ferredoxin] + H2O = (2E)-4-hydroxy-3-methylbut-2-enyl diphosphate + 2 reduced [2Fe-2S]-[ferredoxin] + 2 H(+) [RHEA:24825]
  Cofactors: [4Fe-4S] cluster
  Evidence for the pathway: by sequence model

Pathway: dimethylallyl diphosphate biosynthesis (isoprenoid biosynthesis) in Francisella tularensis subsp. mediasiatica (strain FSC147).
